# References for The Artificial Bottlebrush Polymer Channel (ABPC) Family (TC 1.D.260)

Lin, Y., B. Wu, Y. Zeng, H. Yuan, C. Ji, Z. Liu, Y. Sui, T. Yin, X. Kong, Y. Zhu, J. Chen, and C. Lang. (2024). Artificial Channels Based on Bottlebrush Polymers: Enhanced Ion Transport Through Polymer Topology Control. Angew Chem Int Ed Engl 63: e202408558.